iMM1415: Sphingolipid Metabolism
Organism: Mus musculus
79 reactions and 39 genes.

1. Lactosylceramide 4-alpha-galactosyltransferase (A4GALTc)
   Galactosyl glucosyl ceramide + UDPgalactose -> H+ + Trihexosyl ceramide (homo sapiens) + UDP C9H11N2O12P2  (cytosol)
   Genes: A4galt
   MetaNetX MNXR95128

2. Arylsulfatase A (ARSA)
   H2O + Sulfatide galactocerebroside (homo sapiens) -> Galactocerebroside (homo sapiens) + H+ + Sulfate  (lysosome)
   Genes: Arsa
   MetaNetX MNXR95959

3. Galactocerebrosidase (GALC)
   Galactocerebroside (homo sapiens) + H2O -> Ceramide (homo sapiens) + D-Galactose  (lysosome)
   Genes: Galc
   MetaNetX MNXR99954

4. N-acylsphingosine amidohydrolase (ASAH1)
   Ceramide (homo sapiens) + H2O -> Rtotal c + Sphingosine cytosol  (lysosome)
   Genes: Asah1 or Asah1
   MetaNetX MNXR138063

5. UDP-GlcNAc:betaGal beta-1,3-N-acetylglucosaminyltransferase 3, Golgi apparatus (B3GNT38g)
   Galactocerebroside (homo sapiens) + UDPgalactose -> Digalactosylceramide + H+ + UDP C9H11N2O12P2  (golgi apparatus)
   Genes: B3gnt3
   MetaNetX MNXR96195

6. Galactosylceramide sulfotransferase (GAL3ST12), EC 2.8.2.11
   Digalactosylceramide + 3'-Phosphoadenylyl sulfate -> Digalactosylceramidesulfate + H+ + Adenosine 3',5'-bisphosphate  (golgi apparatus)
   Genes: Gal3st1
   MetaNetX MNXR99926

7. UDP-GlcNAc:betaGal beta-1,3-N-acetylglucosaminyltransferase 3, Golgi apparatus (B3GNT39g)
   Glucocerebroside (homo sapiens) + UDPgalactose -> Galactosyl glucosyl ceramide + H+ + UDP C9H11N2O12P2  (golgi apparatus)
   Genes: B3gnt3
   MetaNetX MNXR96197

8. Lactosylceramide 4-alpha-galactosyltransferase (A4GALTg)
   Galactosyl glucosyl ceramide + UDPgalactose -> H+ + Trihexosyl ceramide (homo sapiens) + UDP C9H11N2O12P2  (golgi apparatus)
   Genes: A4galt
   MetaNetX MNXR95128

9. Beta-1,3-galactosyltransferase 3 (B3GALT3g)
   Trihexosyl ceramide (homo sapiens) + UDP-N-acetyl-D-galactosamine -> Globoside (homo sapiens) + H+ + UDP C9H11N2O12P2  (golgi apparatus)
   Genes: B3galnt1 or B3galnt1 or B3galnt1 or B3galnt1
   MetaNetX MNXR96155

10. Beta-1,3-galactosyltransferase 5 (B3GALT5g)
   Globoside (homo sapiens) + UDPgalactose -> Galactosylgloboside (homo sapiens) + H+ + UDP C9H11N2O12P2  (golgi apparatus)
   Genes: B3galt5 or B3galt5 or B3galt5 or B3galt5 or B3galt5
   MetaNetX MNXR96165

11. UDP-GlcNAc:betaGal beta-1,3-N-acetylglucosaminyltransferase 3, Golgi apparatus (B3GNT34g)
   Galactosylgloboside (homo sapiens) + UDP-N-acetyl-D-glucosamine -> GlcNAc-Gal globoside (homo sapiens) + H+ + UDP C9H11N2O12P2  (golgi apparatus)
   Genes: B3gnt3
   MetaNetX MNXR96188

12. UDP-GlcNAc:betaGal beta-1,3-N-acetylglucosaminyltransferase 3, Golgi apparatus (B3GNT35g)
   GlcNAc-Gal globoside (homo sapiens) + UDPgalactose -> Gal-GlcNAc-Gal globoside (homo sapiens) + H+ + UDP C9H11N2O12P2  (golgi apparatus)
   Genes: B3gnt3
   MetaNetX MNXR96190

13. Galactoside 2-alpha-L-fucosyltransferase 1 (FUT11g)
   Galactosylgloboside (homo sapiens) + GDP-L-fucose -> Fucosyl galactosylgloboside (homo sapiens) + GDP C10H12N5O11P2 + H+  (golgi apparatus)
   Genes: Fut1
   MetaNetX MNXR99719

14. Beta-galactoside alpha-2,3-sialyltransferase, Golgi apparatus (SIAT4Bg)
   CMP-N-acetylneuraminate + Galactosylgloboside (homo sapiens) -> Sialyl galactosylgloboside (homo sapiens) + CMP C9H12N3O8P + H+  (golgi apparatus)
   Genes: St3gal2
   MetaNetX MNXR104389

15. Alpha-N-acetylgalactosaminide alpha-2,6-sialyltransferase 2 (ST6GALNAC21)
   Sialyl galactosylgloboside (homo sapiens) + CMP-N-acetylneuraminate -> Sialyl (1,3) sialyl (2,6) galactosylgloboside (homo sapiens) + CMP C9H12N3O8P + H+  (golgi apparatus)
   Genes: St6galnac2
   MetaNetX MNXR104555

16. Alpha-N-acetylgalactosaminide alpha-2,6-sialyltransferase 2 (ST6GALNAC22)
   Sialyl galactosylgloboside (homo sapiens) + CMP-N-acetylneuraminate -> Sialyl (2,3) sialyl (2,6) galactosylgloboside (homo sapiens) + CMP C9H12N3O8P + H+  (golgi apparatus)
   Genes: St6galnac2
   MetaNetX MNXR104557

17. Beta-galactoside alpha-2,3-sialyltransferase (ST8SIA11)
   Sialyl galactosylgloboside (homo sapiens) + CMP-N-acetylneuraminate -> Disialyl galactosylgloboside (homo sapiens) + CMP C9H12N3O8P + H+  (golgi apparatus)
   Genes: St8sia1
   MetaNetX MNXR104576

18. UDP-GlcNAc:betaGal beta-1,3-N-acetylglucosaminyltransferase 3, Golgi apparatus (B3GNT36g)
   N-Acetyl-D-galactosamine + Globoside (homo sapiens) -> Beta GalNAc globoside (homo sapiens) + H2O  (golgi apparatus)
   Genes: B3gnt3
   MetaNetX MNXR96192

19. Globoside alpha-1,3-N-acetylgalactosaminyltransferase 1 (GBGT1)
   Globoside (homo sapiens) + UDP-N-acetyl-D-galactosamine -> Alpha GalNAc globoside (homo sapiens) + H+ + UDP C9H11N2O12P2  (golgi apparatus)
   Genes: Gbgt1
   MetaNetX MNXR100055

20. UDP-GlcNAc:betaGal beta-1,3-N-acetylglucosaminyltransferase 3, Golgi apparatus (B3GNT31g)
   Trihexosyl ceramide (homo sapiens) + UDPgalactose -> Gal-Gal-Gal-Glc-Cer (homo sapiens) + H+ + UDP C9H11N2O12P2  (golgi apparatus)
   Genes: B3gnt3
   MetaNetX MNXR96185

21. UDP-GlcNAc:betaGal beta-1,3-N-acetylglucosaminyltransferase 3, Golgi apparatus (B3GNT32g)
   Gal-Gal-Gal-Glc-Cer (homo sapiens) + UDPgalactose -> Gal-Gal-Gal-Gal-Glc-Cer (homo sapiens) + H+ + UDP C9H11N2O12P2  (golgi apparatus)
   Genes: B3gnt3
   MetaNetX MNXR96186

22. UDP-GlcNAc:betaGal beta-1,3-N-acetylglucosaminyltransferase 3, Golgi apparatus (B3GNT33g)
   Gal-Gal-Gal-Gal-Glc-Cer (homo sapiens) + UDPgalactose -> Gal-Gal-Gal-Gal-Gal-Glc-Cer (homo sapiens) + H+ + UDP C9H11N2O12P2  (golgi apparatus)
   Genes: B3gnt3
   MetaNetX MNXR96187

23. Beta-1,4 N-acetylgalactosaminyltransferase (GALGT1)
   Galactosyl glucosyl ceramide + UDP-N-acetyl-D-galactosamine -> GA2 (homo sapiens) + H+ + UDP C9H11N2O12P2  (golgi apparatus)
   Genes: B4galnt1
   MetaNetX MNXR99976

24. Beta-1,3-galactosyltransferase 4 (B3GALT41g)
   GA2 (homo sapiens) + UDPgalactose -> GA1 (homo sapiens) + H+ + UDP C9H11N2O12P2  (golgi apparatus)
   Genes: B3galt4
   MetaNetX MNXR96157

25. CMP-N-acetylneuraminate-beta-galactosamide-alpha-2,3-sialyltransferase, Golgi apparatus (ST3GAL21g)
   CMP-N-acetylneuraminate + GA1 (homo sapiens) -> CMP C9H12N3O8P + GM1b (homo sapiens) + H+  (golgi apparatus)
   Genes: St3gal2
   MetaNetX MNXR104543

26. Alpha-N-acetylgalactosaminide alpha-2,6-sialyltransferase 3 (ST6GALNAC31)
   CMP-N-acetylneuraminate + GM1b (homo sapiens) -> CMP C9H12N3O8P + GD1a (homo sapiens) + H+  (golgi apparatus)
   Genes: St6galnac3 or St6galnac6 or St6galnac5
   MetaNetX MNXR104571

27. Alpha-N-acetylgalactosaminide alpha-2,6-sialyltransferase 2 (ST6GALNAC25)
   CMP-N-acetylneuraminate + GD1a (homo sapiens) -> CMP C9H12N3O8P + GT1aalpha (homo sapiens) + H+  (golgi apparatus)
   Genes: St6galnac2
   MetaNetX MNXR104563

28. Alpha-N-acetylgalactosaminide alpha-2,6-sialyltransferase 2 (ST6GALNAC26)
   CMP-N-acetylneuraminate + GT1aalpha (homo sapiens) -> CMP C9H12N3O8P + GQ1balpha (homo sapiens) + H+  (golgi apparatus)
   Genes: St6galnac2
   MetaNetX MNXR104565

29. Beta-galactoside alpha-2,3-sialyltransferase (ST8SIA54g)
   CMP-N-acetylneuraminate + GM1b (homo sapiens) -> CMP C9H12N3O8P + GD1c (homo sapiens) + H+  (golgi apparatus)
   Genes: St8sia5
   MetaNetX MNXR104586

30. Alpha-N-acetylgalactosaminide alpha-2,6-sialyltransferase 2 (ST6GALNAC23)
   CMP-N-acetylneuraminate + GA2 (homo sapiens) -> CMP C9H12N3O8P + GM2alpha (homo sapiens) + H+  (golgi apparatus)
   Genes: St6galnac2
   MetaNetX MNXR104559

31. UDP-GlcNAc:betaGal beta-1,3-N-acetylglucosaminyltransferase 3, Golgi apparatus (B3GNT37g)
   GM2alpha (homo sapiens) + UDPgalactose -> GM1alpha (homo sapiens) + H+ + UDP C9H11N2O12P2  (golgi apparatus)
   Genes: B3gnt3
   MetaNetX MNXR96193

32. Alpha-N-acetylgalactosaminide alpha-2,6-sialyltransferase 2 (ST6GALNAC24)
   CMP-N-acetylneuraminate + GM1alpha (homo sapiens) -> CMP C9H12N3O8P + GD1beta (homo sapiens) + H+  (golgi apparatus)
   Genes: St6galnac2
   MetaNetX MNXR104561

33. Lactosylceramide alpha-2,3-sialyltransferase, Golgi apparatus (SIAT9g)
   CMP-N-acetylneuraminate + Galactosyl glucosyl ceramide -> CMP C9H12N3O8P + Ganglioside GM3 (homo sapiens) + H+  (golgi apparatus)
   Genes: St3gal5
   MetaNetX MNXR104391

34. Beta-1,4 N-acetylgalactosaminyltransferase (GALGT2)
   Ganglioside GM3 (homo sapiens) + UDP-N-acetyl-D-galactosamine -> Ganglioside GM2 (homo sapiens) + H+ + UDP C9H11N2O12P2  (golgi apparatus)
   Genes: B4galnt1
   MetaNetX MNXR99978

35. Beta-1,3-galactosyltransferase 4 (B3GALT42g)
   Ganglioside GM2 (homo sapiens) + UDPgalactose -> Ganglioside GM1 (homo sapiens) + H+ + UDP C9H11N2O12P2  (golgi apparatus)
   Genes: B3galt4
   MetaNetX MNXR96159

36. CMP-N-acetylneuraminate-beta-galactosamide-alpha-2,3-sialyltransferase, Golgi apparatus (ST3GAL22g)
   CMP-N-acetylneuraminate + Ganglioside GM1 (homo sapiens) -> CMP C9H12N3O8P + GD1a (homo sapiens) + H+  (golgi apparatus)
   Genes: St3gal2
   MetaNetX MNXR104545

37. Sialytransferase 7 ((alpha-N-acetylneuraminyl 2,3-betagalactosyl-1,3)-N-acetyl galactosaminide alpha-2,6-sialytransferase) F (ST6GALNAC61)
   CMP-N-acetylneuraminate + GD1a (homo sapiens) -> CMP C9H12N3O8P + GT1aalpha (homo sapiens) + H+  (golgi apparatus)
   Genes: St6galnac6
   MetaNetX MNXR104573

38. Beta-galactoside alpha-2,3-sialyltransferase (ST8SIA53g)
   CMP-N-acetylneuraminate + GD1a (homo sapiens) -> CMP C9H12N3O8P + GT1a (homo sapiens) + H+  (golgi apparatus)
   Genes: St8sia5
   MetaNetX MNXR104584

39. Beta-galactoside alpha-2,3-sialyltransferase (ST8SIA12)
   CMP-N-acetylneuraminate + Ganglioside GM3 (homo sapiens) -> CMP C9H12N3O8P + GD3 (homo sapiens) + H+  (golgi apparatus)
   Genes: St8sia1
   MetaNetX MNXR104578

40. Beta-1,4 N-acetylgalactosaminyltransferase (GALGT3)
   GD3 (homo sapiens) + UDP-N-acetyl-D-galactosamine -> GD2 (homo sapiens) + H+ + UDP C9H11N2O12P2  (golgi apparatus)
   Genes: B4galnt1
   MetaNetX MNXR99980

41. Beta-1,3-galactosyltransferase 4 (B3GALT43g)
   GD2 (homo sapiens) + UDPgalactose -> GD1b (homo sapiens) + H+ + UDP C9H11N2O12P2  (golgi apparatus)
   Genes: B3galt4
   MetaNetX MNXR96161

42. CMP-N-acetylneuraminate-beta-galactosamide-alpha-2,3-sialyltransferase, Golgi apparatus (ST3GAL23g)
   CMP-N-acetylneuraminate + GD1b (homo sapiens) -> CMP C9H12N3O8P + GT1b (homo sapiens) + H+  (golgi apparatus)
   Genes: St3gal2
   MetaNetX MNXR104547

43. Sialytransferase 7 ((alpha-N-acetylneuraminyl 2,3-betagalactosyl-1,3)-N-acetyl galactosaminide alpha-2,6-sialytransferase) F (ST6GALNAC62)
   CMP-N-acetylneuraminate + GT1b (homo sapiens) -> CMP C9H12N3O8P + GQ1balpha (homo sapiens) + H+  (golgi apparatus)
   Genes: St6galnac6
   MetaNetX MNXR104574

44. Beta-galactoside alpha-2,3-sialyltransferase (ST8SIA52g)
   CMP-N-acetylneuraminate + GT1b (homo sapiens) -> CMP C9H12N3O8P + GQ1b (homo sapiens) + H+  (golgi apparatus)
   Genes: St8sia5
   MetaNetX MNXR104582

45. Ganglioside O-acetylation (GAO1g)
   Acetyl-CoA + GD3 (homo sapiens) -> CoA + 9-O-Acetylated GD3 (homo sapiens)  (golgi apparatus)
   Genes: Slc33a1
   MetaNetX MNXR100036

46. Beta-galactoside alpha-2,3-sialyltransferase (ST8SIA51g)
   CMP-N-acetylneuraminate + GD3 (homo sapiens) -> CMP C9H12N3O8P + GT3 (homo sapiens) + H+  (golgi apparatus)
   Genes: St8sia5
   MetaNetX MNXR104580

47. Beta-1,4 N-acetylgalactosaminyltransferase (GALGT4)
   GT3 (homo sapiens) + UDP-N-acetyl-D-galactosamine -> GT2 (homo sapiens) + H+ + UDP C9H11N2O12P2  (golgi apparatus)
   Genes: B4galnt1
   MetaNetX MNXR99982

48. Beta-1,3-galactosyltransferase 4 (B3GALT44g)
   GT2 (homo sapiens) + UDPgalactose -> GT1c (homo sapiens) + H+ + UDP C9H11N2O12P2  (golgi apparatus)
   Genes: B3galt4
   MetaNetX MNXR96163

49. Alpha-N-acetylgalactosaminide alpha-2,6-sialyltransferase 2 (ST6GALNAC27)
   CMP-N-acetylneuraminate + GT1c (homo sapiens) -> CMP C9H12N3O8P + GQ1c (homo sapiens) + H+  (golgi apparatus)
   Genes: St6galnac2
   MetaNetX MNXR104567

50. Alpha-N-acetylgalactosaminide alpha-2,6-sialyltransferase 2 (ST6GALNAC28)
   CMP-N-acetylneuraminate + GQ1c (homo sapiens) -> CMP C9H12N3O8P + GP1c (homo sapiens) + H+  (golgi apparatus)
   Genes: St6galnac2
   MetaNetX MNXR104569

51. Beta-galactoside alpha-2,3-sialyltransferase (ST8SIA55g)
   CMP-N-acetylneuraminate + GQ1c (homo sapiens) -> CMP C9H12N3O8P + GP1c alpha (homo sapiens) + H+  (golgi apparatus)
   Genes: St8sia5
   MetaNetX MNXR104588

52. Ganglioside O-acetylation (GAO2g)
   Acetyl-CoA + GT3 (homo sapiens) -> CoA + 9-O-Acetylated GT3 (homo sapiens)  (golgi apparatus)
   Genes: Slc33a1
   MetaNetX MNXR100038

53. Ganglioside O-acetylation (GAO1)
   Acetyl-CoA + GD3 (homo sapiens) -> CoA + 9-O-Acetylated GD3 (homo sapiens)  (cytosol)
   Genes: Slc33a1
   MetaNetX MNXR100036

54. Ganglioside O-acetylation (GAO2)
   Acetyl-CoA + GT3 (homo sapiens) -> CoA + 9-O-Acetylated GT3 (homo sapiens)  (cytosol)
   Genes: Slc33a1
   MetaNetX MNXR100038

55. Glucosylceramidase (GBA)
   Glucocerebroside (homo sapiens) + H2O -> Ceramide (homo sapiens) + D-Glucose  (cytosol)
   Genes: Gba1 or Gba1 or Gba1 or Gba1 or Gba1
   MetaNetX MNXR100050

56. Ceramide kinase (CERK)
   ATP C10H12N5O13P3 + Ceramide (homo sapiens) -> ADP C10H12N5O10P2 + Ceramide 1-phosphate + H+  (cytosol)
   Genes: Cerk or Cerk
   MetaNetX MNXR96640

57. Sphingomyelin synthase (homo sapiens) (SMS)
   Ceramide (homo sapiens) + Phosphatidylcholine (homo sapiens) -> Diacylglycerol (homo sapiens) + Sphingomyelin (homo sapiens)  (cytosol)
   Genes: Sgms1
   MetaNetX MNXR104453

58. Sphingomyelin deacylase (SPHMDAc)
   H2O + Sphingomyelin (homo sapiens) -> Rtotal c + Sphingosylphosphorylcholine (homo sapiens)  (cytosol)
   MetaNetX MNXR138831

59. Sphingomyelinase (SMPD4)
   H2O + Sphingosylphosphorylcholine (homo sapiens) -> Choline phosphate C5H13NO4P + H+ + Sphingosine cytosol  (cytosol)
   MetaNetX MNXR104451

60. Sphingosine kinase (SPHK21c), EC 2.7.1.91
   ATP C10H12N5O13P3 + Sphingosine cytosol -> ADP C10H12N5O10P2 + H+ + Sphingosine 1-phosphate  (cytosol)
   Genes: Sphk2
   MetaNetX MNXR104485

61. Galactosylceramide sulfotransferase (GAL3ST11)
   Galactocerebroside (homo sapiens) + 3'-Phosphoadenylyl sulfate -> H+ + Adenosine 3',5'-bisphosphate + Sulfatide galactocerebroside (homo sapiens)  (golgi apparatus)
   Genes: Gal3st1
   MetaNetX MNXR99924

62. Galactosidase, alpha (GLAl)
   Digalactosylceramide + H2O -> D-Galactose + Galactocerebroside (homo sapiens)  (lysosome)
   Genes: Gla
   MetaNetX MNXR100150

63. Beta-galactosidase (GLB1)
   Galactosyl glucosyl ceramide + H2O -> D-Galactose + Glucocerebroside (homo sapiens)  (lysosome)
   Genes: (Ctsa and Glb1 and Galns and Neu1) or (Ctsa and Glb1)
   MetaNetX MNXR100152

64. Glucosylceramidase (GBAl)
   Glucocerebroside (homo sapiens) + H2O -> Ceramide (homo sapiens) + D-Glucose  (lysosome)
   Genes: Gba1 or Gba1 or Gba1 or Gba1 or Gba1
   MetaNetX MNXR100050

65. N-acetylgalactosaminidase, beta- (NAGAlby)
   Beta GalNAc globoside (homo sapiens) + H+ + UDP C9H11N2O12P2 -> Globoside (homo sapiens) + UDP-N-acetyl-D-galactosamine  (lysosome)
   MetaNetX MNXR101901

66. N-acetylgalactosaminidase, alpha- (NAGAly)
   Alpha GalNAc globoside (homo sapiens) + H+ + UDP C9H11N2O12P2 -> Globoside (homo sapiens) + UDP-N-acetyl-D-galactosamine  (lysosome)
   Genes: Naga
   MetaNetX MNXR100055

67. Sphingoid base phosphate phosphatase  sphinganine 1 phosphatase   endoplasmic reticulum (SBPP1er), EC 3.1.3.4, 3.1.3.-
   H2O + Sphinganine 1 phosphate C18H39NO5P -> Phosphate + Sphinganine C18H40NO2  (endoplasmic reticulum)
   Genes: Sgpp1
   Rhea 27514, 27515; KEGG R06520; MetaNetX MNXR104280

68. Sphingoid base-phosphate phosphatase (sphinganine 1-phosphatase), endoplasmic reticulum (SBPP3er), EC 3.1.3.4
   H2O + Sphingosine 1-phosphate -> Phosphate + Sphingosine cytosol  (endoplasmic reticulum)
   Genes: Sgpp1
   MetaNetX MNXR104282

69. Serine C palmitoyltransferase (SERPT), EC 2.3.1.50
   H+ + Palmitoyl-CoA (n-C16:0CoA) + L-Serine -> 3 Dehydrosphinganine C18H38NO2 + CO2 + CoA  (cytosol)
   Genes: Sptlc1 and Sptlc2
   Rhea 14761, 14763; KEGG R01281; MetaNetX MNXR104347

70. 3 Dehydrosphinganine reductase (3DSPHR), EC 1.1.1.102
   3 Dehydrosphinganine C18H38NO2 + H+ + NADPH -> NADP+ + Sphinganine C18H40NO2  (cytosol)
   Genes: Kdsr
   Rhea 22641, 22640; KEGG R02978; MetaNetX MNXR94866

71. Dihydrosphingosine N-acyltransferase (DSAT)
   Rtotalcoa c + Sphinganine C18H40NO2 -> CoA + Dihydroceramide (homo sapiens) + H+  (cytosol)
   MetaNetX MNXR138256

72. Dihydroceramide desaturase (DHCRD1)
   Dihydroceramide (homo sapiens) + NADP+ -> Ceramide (homo sapiens) + H+ + NADPH  (cytosol)
   Genes: Degs1 or Degs1
   MetaNetX MNXR97385

73. Dihydroceramide desaturase (DHCRD2)
   Dihydroceramide (homo sapiens) + FAD -> Ceramide (homo sapiens) + FADH2  (cytosol)
   Genes: Degs1 or Degs1
   MetaNetX MNXR97387

74. Sphingolipid long chain base kinase  sphinganine (SLCBK1), EC 2.7.1.91
   ATP C10H12N5O13P3 + Sphinganine C18H40NO2 -> ADP C10H12N5O10P2 + H+ + Sphinganine 1 phosphate C18H39NO5P  (cytosol)
   Genes: Sphk2
   Rhea 15467, 15466; KEGG R02976; MetaNetX MNXR104439

75. Sphingosine-1-phosphate lyase 1 (SGPL11r), EC 4.1.2.27
   Sphinganine 1 phosphate C18H39NO5P -> Ethanolamine phosphate C2H7NO4P + Hexadecanal C16H32O  (endoplasmic reticulum)
   Genes: Sgpl1
   Rhea 18593, 18596; KEGG R02464; MetaNetX MNXR104365

76. Sphingosine-1-phosphate lyase (SGPL12r)
   H2O + Sphingosine 1-phosphate -> Ethanolamine phosphate C2H7NO4P + H+ + Hexadecanoate (n-C16:0)  (endoplasmic reticulum)
   Genes: Sgpl1
   MetaNetX MNXR104366

77. Sphingomyelin phosphodiesterase 3, neutral membrane (neutral sphingomyelinase II) (SMPD3g)
   H2O + Sphingomyelin (homo sapiens) -> Choline phosphate C5H13NO4P + Ceramide (homo sapiens) + H+  (golgi apparatus)
   Genes: Smpd3 or Smpd3
   MetaNetX MNXR104449

78. Sphingomyelin phosphodiesterase 3, neutral membrane (neutral sphingomyelinase II) (SMPD3l)
   H2O + Sphingomyelin (homo sapiens) -> Choline phosphate C5H13NO4P + Ceramide (homo sapiens) + H+  (lysosome)
   Genes: Smpd3 or Smpd3
   MetaNetX MNXR104449

79. Ceramide glucosyltransferase (UGCG)
   Ceramide (homo sapiens) + UDPglucose -> Glucocerebroside (homo sapiens) + H+ + UDP C9H11N2O12P2  (endoplasmic reticulum)
   Genes: Ugcg
   MetaNetX MNXR143434

Genes: Kdsr, A4galt, Asah1, Arsa, B3galnt1, B3galt4, B3galt5, B3gnt3, Cerk, Degs1, Galc, B4galnt1, Slc33a1, Gba1, Gbgt1, Fut1, Gal3st1, Gla, Ctsa, Glb1, Galns, Neu1, Naga, Sgpp1, Sphk2, Sptlc1, Sptlc2, Sgpl1, St3gal2, St3gal5, Smpd3, Sgms1, St6galnac2, St6galnac3, St6galnac6, St6galnac5, St8sia1, St8sia5, Ugcg